Protein complexes predicted from mass spectrometry experiments, hu.MAP 3.0, confidence level 5 of 6 (1 is the highest)
Organism: Homo sapiens

Complex 10674.1: CCNA2, RBL1, CCN2, CCNA1, RBL2, EP300, TICRR, HELB, CREBBP, SCAPER
Complex 10675.1: SMPD2, MTARC1, LRRTM1
Complex 10676.1: RAB4A, NUDT1, RAB4B, ACY1
Complex 10677.1: PSMB9, AKIRIN2, ARHGEF18, AKIRIN1, RNF181
Complex 10678.1: IGLL5, SULT2B1, MATN2, P2RX6, KLK10, AKR1B10, PPL, GGCT, SERPINB7, CP, F2, HP, HPR, PLG, CFB, SERPINA1, SERPINA3, AGT, A2M, C3, C5, KNG1, APOA1, APOA2, APOC3, FGA, FGB, FGG, ORM1, AHSG, TTR, ALB, GC, TF, HPX, C4BPA, HRG, A1BG, SERPING1, SERPIND1, APOA4, CFH, HMOX1, P0C0L4, P0C0L5, LCP1, ANXA8, ORM2, ITIH2, ITIH1, TYMP, GPX3, CRABP2, SERPINB5, STAT3, EPPK1, LCN2, TRIM29, ITIH4, MAPK6, UBE2U, S100A7A, CIRSR, CERS3, GDPD1, EVPL, TREX2, PHF11, CD207, NDRG2, FCGBP
Complex 10679.1: COL8A2, COL4A6, MVP, DMXL2, EGLN2, COL12A1, C1QTNF6, C1QTNF2, PARP4
Complex 10680.1: PDIA6, TXNRD1, TXNRD2
Complex 10681.1: TNNT1, TNNI3, TNNI2, NUCB2, PGPEP1
Complex 10682.1: FAM13A, TYK2, KNDC1, PLEKHA5, TBCCD1, PPP2R3B
Complex 10683.1: CHCHD2P9, CLEC3A, CHCHD10, TRPM3
Complex 10684.1: INTS6L, INTS3, MIGA1, NABP2, INIP, DIAPH3, INTS6
Complex 10685.1: TNNI3, TNNC1, C22orf39
Complex 10686.1: GJB5, SCGB1D1, TMEM176B, CCDC148, OR13C3, MUCL1
Complex 10687.1: TRAF5, FRYL, FRY, HOMER1, HOMER2, HOMER3
Complex 10688.1: CHL1, ANK1, ANK2, FAM135B
Complex 10689.1: PCBP1, SETMAR, SRARP
Complex 10690.1: BCHE, ADAM17, NPNT, PRIMA1
Complex 10691.1: MAGEB16, MAGEA4, P43362, UVSSA, AMOT, SAXO6, PPP1R13L, GABBR1, TSPYL4
Complex 10692.1: UBB, DNAJB2, DYNLT1, EPN3, RLIM
Complex 10693.1: PTPN6, FAM47A, LAIR1, ABCC2
Complex 10694.1: BMPR1B, GLRX, EVA1C, TPRA1
Complex 10695.1: BCL2L11, BCL2, BAX, BCL2L1, MCL1, BIK, PMAIP1, BAK1, BCL2L15, BBC3
Complex 10696.1: CREB1, CREM, ZNF611, TUFT1
Complex 10697.1: PCF11, PHLDA2, TSEN54, TSEN2, TSEN15, CLP1, TSEN34, AMMECR1
Complex 10698.1: ZNF136, LOXL1, EFEMP1, LTBP1, ZNF628, ZNF358
Complex 10699.1: C1QTNF9B, PLOD2, PLOD3, COL4A1, COL5A2, COL4A2, C1QTNF9, COL5A1, COL8A2, COL4A5, COL18A1, COL4A4, PLOD1, COL4A6, COL9A3, COL9A2, COL13A1, COLGALT2, COLGALT1, RITA1, COL21A1, COL12A1, COLEC11, C1QTNF6, C1QTNF1, C1QTNF3, VPS33B, VIPAS39
Complex 10700.1: BLK, DVL3, EPB41L4A
Complex 10702.1: DLD, DBT, DLST, KGD4, OGDH, PAGE2B, TCAIM, OGDHL
Complex 10703.1: LPXN, PTPN12, PTPN18, PSTPIP2, PLEKHH1, R3HDM2, ZBTB12
Complex 10704.1: FOLH1, NAALADL2, NAALAD2
Complex 10705.1: BLVRB, GMPS, EIF5A, UBE2L3, PTPN11
Complex 10706.1: HS6ST1, PLXNA3, POMGNT2, LRFN3
Complex 10707.1: CLASP2, MTCL2, MARK2, CLASP1, ARHGEF38, MTCL1
Complex 10708.1: SEMA3A, RTN4RL2, TMTC2, NTPCR, SDF2L1, ADAM22
Complex 10709.1: STK16, BLTP3A, RIN3
Complex 10710.1: GALE, SESTD1, DACT3
Complex 10711.1: CCN1, HTRA2, HBP1, GCG, SKI, CRIPTO, YPEL5, MYSM1, RANBP10, MAEA, ARMC8, GID4, ZMYND19, RMND5B, SFRP2, RANBP9, GDF15, WNT10A, WDR26, RMND5A, SPON1, GID8, ADAMTS1, TCEAL9, MKLN1, PRG3, INSL6
Complex 10712.1: LRP4, LDLR, LRPAP1, FBN1, GDF10, VLDLR, LRP2, LRP1, LRP8, ZFP41, ST8SIA2, LRP1B
Complex 10713.1: CDIPT, TMEM170A, GCC1
Complex 10714.1: FPGT, GDF9, ZNF888, ZNF691, NARF
